BNIP3P17 (Homo sapiens): relations recorded in Comparative Toxicogenomics Database

BNIP3P17 is affected by bisphenol A [PMID 33670352].